Pathway figure: UPRER and UPRmt mechanistic commonalities and differences are described in this figure
Paper: Mitochondrial Membrane Intracellular Communication in Healthy and Diseased Myocardium. Vishnu K. Kumar, et al. Front Cell Dev Biol. 2020;8:609241. PMC7786191, F2
Possible Homo sapiens genes, matched automatically to the figure's text: EIF2A, ATF5, CLPP, ATF6, XBP1
Possible Mus musculus genes, matched automatically to the figure's text: Eif2a, Atf5, Clpp, Atf6, Xbp1

Caption: UPRER and UPRmt mechanistic commonalities and differences are described in this figure. BiP binds to misfolded proteins and promotes UPRERsignaling, allowing for activation of the ATF6, PERK, and IRE1 pathways. ATF6 acts as a transcription factor and activates production of protein-folding machinery. PERK phosphorylates eIF2α, promoting translation of both UPRER and UPRmt protein-folding machinery and downregulating global translation. IRE1 splices Xbp1 and allows the spliced product to transcribe protein chaperones in the nucleus. In the ATF5 pathway of UPRmt, ClpP, and Lon1 diverge from degradation of ATF5 to degradation of misfolded proteins and the accumulation of ATF5 results in transcription of UPR-associated proteins in the nucleus. Dashed line is ATF5 movement in normal physiological conditions; solid line is enhanced when UPRmt is activated. UPR, unfolded protein response; BiP, binding immunoglobulin protein; ATF, activating transcription factor; PERK, protein kinase RNA-like endoplasmic reticulum kinase; ClpP, ATP-dependent Clp protease proteolytic subunit; Lon1, Lon protease homolog 1; IRE1, inositol-requiring kinase 1; Xbp1, X-box binding protein 1; eIF2α; eukaryotic translation initiation factor 2A.
